Signed pathway graph from Reactome. Organism: Homo sapiens.

- O2 activates or gives rise to (+) NH4+; Oxalate; H2O2; Glyoxylate
- H+ activates or gives rise to (+) Glycolate; TPN
- HAO1 homotetramer activates or gives rise to (+) H2O2; Glyoxylate
- L-Alanine activates or gives rise to (+) Pyruvate; Gly
- TPNH activates or gives rise to (+) Glycolate; TPN
- AGXT homodimer activates or gives rise to (+) Gly
- DAO homodimer activates or gives rise to (+) NH4+
- GRHPR activates or gives rise to (+) TPN
- L-Hydroxyproline activates or gives rise to (+) Glyoxylate
- Gly activates or gives rise to (+) H2O2; Glyoxylate; NH4+
- Glyoxylate activates or gives rise to (+) Oxalate; H2O2; Pyruvate; Gly; Glycolate; TPN
- Glycolate activates or gives rise to (+) H2O2; Glyoxylate

Genes (4): AGXT, DAO, GRHPR, HAO1

Pathway: Glyoxylate metabolism